MNXR149129: beta-galactosidase

Reaction: D-galactose + GA2 = Asialo-GM1 + H2O
Not balanced or not checked.
Compounds:
- D-galactose (MNXM1108176; chebi:4139), C6H12O6, charge 0, SMILES OC[C@H]1OC(O)[C@H](O)[C@@H](O)[C@H]1O
- GA2 (MNXM730802; keggG:G00123)
- Asialo-GM1 (MNXM730797; keggG:G00124)
- H2O (WATER; mnx:WATER), H2O, charge 0, SMILES [H]O[H]
EC numbers: 3.2.1.23 (beta-galactosidase)

The same reaction in each source database:
- KEGG R05994: Asialo-GM1 + H2O <=> GA2 + D-Galactose
